Gestational Diabetes
Organism: Homo sapiens
Source: DisGeNet, disease

Members (9):
1. ADIPOQ, AR, CYP19A1, FGF2, LEP, LEPR, MBL2, SIRT3, SOD2